Reaction: S-(2E,6E)-farnesyl-L-cysteine (MNXM4102) = Protein C-terminal S-farnesyl-L-cysteine methyl ester (MNXM739085)
Not balanced or not checked.

The same reaction in each source database:
- ModelSEED: Protein C-terminal S-farnesyl-L-cysteine methyl ester = Farnesylcysteine

Names: R09847

Source identifiers: ModelSEED rxn16688
MetaNetX MNXR173852
